RIO1 (SGD:S000005645)
GO-CAM causal activity model. Organism: Saccharomyces cerevisiae S288C.

Annotated activities:
- RIO1 acts in maturation of SSU-rRNA from tricistronic rRNA transcript (SSU-rRNA, 5.8S rRNA, LSU-rRNA) [direct assay: PMID 11483523]
- RIO1 acts in negative regulation of transcription by RNA polymerase I (happens during mitotic anaphase) [mutant phenotype: PMID 25851096]
- RIO1 acts in regulation of exit from mitosis [direct assay: PMID 11972772]
- RIO1 acts in positive regulation of rRNA processing (happens during G1 phase) [mutant phenotype: PMID 25851096]
- RIO1 has protein kinase activity; input RIO1 [direct assay: PMID 25851096]
- RIO1 has protein kinase activity; input RPA43 [direct assay: PMID 25851096]
- RIO1 has protein kinase activity [direct assay: PMID 11972772]
Other statements:
- RIO1 (located in cytoplasm) [direct assay: PMID 11483523]
- RIO1 (located in nucleolar chromatin) [direct assay: PMID 25851096]
- RIO1 (located in nucleus) [direct assay: PMID 12612080]
- maturation of SSU-rRNA from tricistronic rRNA transcript (SSU-rRNA, 5.8S rRNA, LSU-rRNA)